1L-myo-inositol 1-phosphate cytidylyltransferase
Rhea reaction RHEA:30647

Enzyme classification: EC 2.7.7.74, 1L-myo-inositol 1-phosphate cytidylyltransferase
Equation: 1D-myo-inositol 3-phosphate + CTP + H(+) = CDP-1L-myo-inositol + diphosphate
Left side:
- 1D-myo-inositol 3-phosphate [1D-myo-inositol 3-phosphate(2−)]: CHEBI:58401; formula C6H11O9P, charge -2; SMILES O=P([O-])([O-])O[C@@H]1[C@@H](O)[C@H](O)[C@@H](O)[C@H](O)[C@@H]1O
- CTP [CTP(4−)]: CHEBI:37563; formula C9H12N3O14P3, charge -4; SMILES Nc1ccn([C@@H]2O[C@H](COP(=O)([O-])OP(=O)([O-])OP(=O)([O-])[O-])[C@@H](O)[C@H]2O)c(=O)n1
- H(+) [hydron]: CHEBI:15378; formula H, charge 1; SMILES [H+]
Right side:
- CDP-1L-myo-inositol [CDP-1L-myo-inositol(2−)]: CHEBI:62573; formula C15H23N3O16P2, charge -2; SMILES Nc1ccn([C@@H]2O[C@H](COP(=O)([O-])OP(=O)([O-])O[C@@H]3[C@@H](O)[C@H](O)[C@@H](O)[C@H](O)[C@@H]3O)[C@@H](O)[C@H]2O)c(=O)n1
- diphosphate [diphosphate(3−)]: CHEBI:33019; formula HO7P2, charge -3; SMILES O=P([O-])([O-])OP(=O)([O-])O
Reaction SMILES (left to right): O=P([O-])([O-])O[C@@H]1[C@@H](O)[C@H](O)[C@@H](O)[C@H](O)[C@@H]1O.NC1=NC(=O)N([C@@H]2O[C@H](COP(=O)([O-])OP(=O)([O-])OP(=O)([O-])[O-])[C@@H](O)[C@H]2O)C=C1.[H+]>>NC1=NC(=O)N([C@@H]2O[C@H](COP(=O)([O-])OP(=O)([O-])O[C@@H]3[C@@H](O)[C@H](O)[C@@H](O)[C@H](O)[C@@H]3O)[C@@H](O)[C@H]2O)C=C1.O=P([O-])([O-])OP(=O)([O-])O
Status: approved, chemically balanced.
Cross-references: MetaCyc RXN-11877; KEGG R09669

Enzymes curated in Swiss-Prot (5 proteins, 5 organisms):
- Aquifex aeolicus (strain VF5): spsI, Bifunctional IPC transferase and DIPP synthase (O67379; experimental; PMID:17526717)
- Archaeoglobus fulgidus (strain ATCC 49558 / DSM 4304 / JCM 9628 / NBRC 100126 / VC-16): AF_0263, Bifunctional IPC transferase and DIPP synthase (O29976; experimental; PMID:17526717)
- Pyrococcus furiosus (strain ATCC 43587 / DSM 3638 / JCM 8422 / Vc1): PF1058, Bifunctional IPC transferase and DIPP synthase (Q8U1Z6; experimental; PMID:17526717)
- Rubrobacter xylanophilus (strain DSM 9941 / JCM 11954 / NBRC 16129 / PRD-1): Rxyl_1212, Bifunctional IPC transferase and DIPP synthase (Q1AWQ0; experimental; PMID:17526717)
- Thermococcus kodakarensis (strain ATCC BAA-918 / JCM 12380 / KOD1) (Pyrococcus kodakaraensis (strain KOD1)): TK2279, Bifunctional IPC transferase and DIPP synthase (Q5JDA9; experimental; PMID:17526717)

Literature: PMID:17526717
